fluoroneplanocin A
Homo sapiens, Comparative Toxicogenomics Database, MeSH C470754

Interactions in context:
- fluoroneplanocin A binds to and results in decreased activity of AHCY protein (PMID 21226494)
